# Embryonic kidney
Organism: Homo sapiens
Source: UniProt tissue, tissue

Members (4):
- MATN4, PTPRQ, SUMO4, TGOLN2